Regulon: ModE regulon
Species: Proteus mirabilis HI4320
Database: RegPrecise 3
Biological process: Molybdopterin biosynthesis; Molybdenum homeostasis
Effector: Molybdate
Regulator family: ModE
Regulator locus tag: PMI0595
Regulog: ModE - Enterobacteriales
Regulator type: Transcription factor
Regulation mode: repressor (activator)
Size: 10 genes in 3 operons
Method: comparative genomics reconstruction; positions are relative to the first gene's start codon

Regulated operons:
- moaA-moaC-moaD-moaE. Site: CGTTGTATTATAAATTATATAACG at -241 (score 6.6). Genes: moaA (PMI0610): Molybdenum cofactor biosynthesis protein MoaA; moaC (PMI0611): Molybdenum cofactor biosynthesis protein MoaC; moaD (PMI0612): Molybdenum cofactor biosynthesis protein MoaD; moaE (PMI0613): Molybdenum cofactor biosynthesis protein MoaE.
- modA1-modB1-modC1. Site: CATTATATAAAAAATTATATAACG at -44 (score 6.5). Genes: modA1 (PMI1539): ABC-type molybdate transport system, periplasmic component; modB1 (PMI1538): molybdenum transport system permease protein, modB; modC1 (PMI1537): ABC-type molybdate transport system, ATP-binding protein.
- modA-modB-modC. Sites: CGCTATATTTATTGATATATAACC at -108 (score 6); CGTTATATCTTGATATATACAGCG at -55 (score 5.6). Genes: modA (PMI0597): Molybdenum ABC transporter, periplasmic molybdenum-binding protein ModA (TC 3.A.1.8.1); modB (PMI0598): Molybdenum transport system permease protein ModB (TC 3.A.1.8.1); modC (PMI0599): Molybdenum transport ATP-binding protein ModC (TC 3.A.1.8.1).
